Enzyme class EC 5.3.1.-: Isomerases > Intramolecular oxidoreductases > Interconverting aldoses and ketoses

Members:

- EC 5.3.1.1: triose-phosphate isomerase. D-glyceraldehyde 3-phosphate = dihydroxyacetone phosphate
- EC 5.3.1.2: Deleted entry
- EC 5.3.1.3: D-arabinose isomerase. D-arabinose = D-ribulose
- EC 5.3.1.4: L-arabinose isomerase. beta-L-arabinopyranose = L-ribulose
- EC 5.3.1.5: xylose isomerase. alpha-D-xylose = alpha-D-xylulofuranose
- EC 5.3.1.6: ribose-5-phosphate isomerase. aldehydo-D-ribose 5-phosphate = D-ribulose 5-phosphate
- EC 5.3.1.7: mannose isomerase. D-mannose = D-fructose
- EC 5.3.1.8: mannose-6-phosphate isomerase. D-mannose 6-phosphate = D-fructose 6-phosphate
- EC 5.3.1.9: glucose-6-phosphate isomerase. alpha-D-glucose 6-phosphate = beta-D-fructose 6-phosphate
- EC 5.3.1.10: Transferred entry: 3.5.99.6 (glucosamine-6-phosphate deaminase)
- EC 5.3.1.11: Deleted entry
- EC 5.3.1.12: glucuronate isomerase. D-glucuronate = D-fructuronate
- EC 5.3.1.13: arabinose-5-phosphate isomerase. D-arabinose 5-phosphate = D-ribulose 5-phosphate
- EC 5.3.1.14: L-rhamnose isomerase. L-rhamnopyranose = L-rhamnulose
- EC 5.3.1.15: D-lyxose ketol-isomerase. D-lyxose = D-xylulose
- EC 5.3.1.16: 1-(5-phosphoribosyl)-5-[(5-phosphoribosylamino)methylideneamino]imidazole-4-carboxamide isomerase. 1-(5-phospho-beta-D-ribosyl)-5-[(5-phospho-beta-D-ribosylamino)methylideneamino]imidazole-4-carboxamide = 5-[(5-phospho-1-deoxy-D-ribulos-1-ylimino)methylamino]-1-(5-phospho-beta-D-ribosyl)imidazole-4-carboxamide
- EC 5.3.1.17: 5-dehydro-4-deoxy-D-glucuronate isomerase. 5-dehydro-4-deoxy-D-glucuronate = 3-deoxy-D-glycero-2,5-hexodiulosonate
- EC 5.3.1.18: Deleted entry
- EC 5.3.1.19: Transferred entry: 2.6.1.16 (glutamine--fructose-6-phosphate transaminase (isomerizing))
- EC 5.3.1.20: ribose isomerase. aldehydo-D-ribose = D-ribulose
- EC 5.3.1.21: corticosteroid side-chain-isomerase. 21-hydroxyprogesterone = 20-hydroxy-3-oxopregn-4-en-21-al
- EC 5.3.1.22: hydroxypyruvate isomerase. 3-hydroxypyruvate = 2-hydroxy-3-oxopropanoate
- EC 5.3.1.23: S-methyl-5-thioribose-1-phosphate isomerase. 5-(methylsulfanyl)-alpha-D-ribose 1-phosphate = 5-(methylsulfanyl)-D-ribulose 1-phosphate
- EC 5.3.1.24: phosphoribosylanthranilate isomerase. N-(5-phospho-beta-D-ribosyl)anthranilate = 1-(2-carboxyphenylamino)-1-deoxy-D-ribulose 5-phosphate
- EC 5.3.1.25: L-fucose isomerase. L-fucose = L-fuculose
- EC 5.3.1.26: galactose-6-phosphate isomerase. aldehydo-D-galactose 6-phosphate = keto-D-tagatose 6-phosphate
- EC 5.3.1.27: 6-phospho-3-hexuloisomerase. D-arabino-hex-3-ulose 6-phosphate = beta-D-fructose 6-phosphate
- EC 5.3.1.28: D-sedoheptulose-7-phosphate isomerase. 2 D-sedoheptulose 7-phosphate = D-glycero-alpha-D-manno-heptose 7-phosphate + D-glycero-beta-D-manno-heptose 7-phosphate
- EC 5.3.1.29: ribose-1,5-bisphosphate isomerase. alpha-D-ribose 1,5-bisphosphate = D-ribulose 1,5-bisphosphate
- EC 5.3.1.30: 5-deoxy-glucuronate isomerase. 5-deoxy-D-glucuronate = 5-dehydro-2-deoxy-D-gluconate
- EC 5.3.1.31: sulfoquinovose isomerase. (1) 6-sulfo-beta-D-quinovose = 6-deoxy-6-sulfo-D-fructose. (2) 6-sulfo-beta-D-quinovose = 6-sulfo-D-rhamnose
- EC 5.3.1.32: (4S)-4-hydroxy-5-phosphooxypentane-2,3-dione isomerase. (2S)-2-hydroxy-3,4-dioxopentyl phosphate = 3-hydroxy-2,4-dioxopentyl phosphate
- EC 5.3.1.33: L-erythrulose-1-phosphate isomerase. L-erythrulose 1-phosphate = D-erythrulose 4-phosphate
- EC 5.3.1.34: D-erythrulose 4-phosphate isomerase. D-erythrulose 4-phosphate = D-erythrose 4-phosphate
- EC 5.3.1.35: 2-dehydrotetronate isomerase. (1) 2-dehydro-L-erythronate = 3-dehydro-L-erythronate. (2) 2-dehydro-D-erythronate = 3-dehydro-D-erythronate
- EC 5.3.1.36: D-apiose isomerase. aldehydo-D-apiose = apulose
- EC 5.3.1.37: 4-deoxy-4-sulfo-D-erythrose isomerase. 4-deoxy-4-sulfo-D-erythrose = 4-deoxy-4-sulfo-D-erythrulose
- EC 5.3.1.n1: Transferred entry: 5.3.1.30 (5-deoxy-glucuronate isomerase)
- EC 5.3.1.n2: Transferred entry: 5.3.1.29 (ribose-1,5-bisphosphate isomerase)
